ADP-L-glycero-beta-D-manno-heptose biosynthesis in Helicobacter acinonychis (strain Sheeba)

Class: Nucleotide-sugar biosynthesis

Sub-pathway: ADP-L-glycero-beta-D-manno-heptose from D-glycero-beta-D-manno-heptose 7-phosphate
Step 1 of 4: Bifunctional protein HldE, gene hldE (Hac_1221), UniProt Q17WK1, EC 2.7.1.167, 2.7.7.70
  D-glycero-beta-D-manno-heptose 7-phosphate + ATP = D-glycero-beta-D-manno-heptose 1,7-bisphosphate + ADP + H(+) [RHEA:27473]
  D-glycero-beta-D-manno-heptose 1-phosphate + ATP + H(+) = ADP-D-glycero-beta-D-manno-heptose + diphosphate [RHEA:27465]
  Evidence for the pathway: by sequence model
Step 3 of 4: Bifunctional protein HldE, gene hldE (Hac_1221), UniProt Q17WK1, EC 2.7.1.167, 2.7.7.70
  D-glycero-beta-D-manno-heptose 7-phosphate + ATP = D-glycero-beta-D-manno-heptose 1,7-bisphosphate + ADP + H(+) [RHEA:27473]
  D-glycero-beta-D-manno-heptose 1-phosphate + ATP + H(+) = ADP-D-glycero-beta-D-manno-heptose + diphosphate [RHEA:27465]
  Function: Catalyzes the phosphorylation of D-glycero-D-manno-heptose 7-phosphate at the C-1 position to selectively form D-glycero-beta-D-manno-heptose-1,7-bisphosphate.
  Function: Catalyzes the ADP transfer from ATP to D-glycero-beta-D-manno-heptose 1-phosphate, yielding ADP-D-glycero-beta-D-manno-heptose.
  Evidence for the pathway: by sequence model
